POP8 (SGD:S000000114)
Organism: Saccharomyces cerevisiae S288C
Type: Gene Ontology causal activity model

Annotated activities:
- POP8 acts in nuclear-transcribed mRNA catabolic process, RNase MRP-dependent (input CLB2) [direct assay: PMID 14729943]
- POP8 acts in intronic box C/D snoRNA processing [direct assay: PMID 18713869]
- POP8 acts in tRNA processing [mutant phenotype: PMID 9620854]
Other statements:
- POP8 (contributes to ribonuclease MRP activity) [direct assay: PMID 9620854]
- POP8 (contributes to ribonuclease P activity) [direct assay: PMID 9620854]
- POP8 (located in cytosol) [direct assay: PMID 22932476]
- POP8 (located in nucleus) [direct assay: PMID 22932476]
- POP8 (part of nucleolar ribonuclease P complex) [direct assay: PMID 9620854]
- POP8 (part of ribonuclease MRP complex) [direct assay: PMID 9620854]